ADAM12 (Homo sapiens): relations recorded in Comparative Toxicogenomics Database
Gene-to-gene relations here were derived automatically, often by joining two papers through a shared chemical. They need not mean that one gene acts on the other.

ADAM12 has its expression controlled by NOG [PMID 27188386]; TGFB1 [PMID 30165855].
ADAM12 is affected by 17beta-estradiol [PMID 17404688, 19406945, 30165855]; 2,3,7,8-tetrachlorodibenzodioxine [PMID 26159488]; 3,3',5-triiodo-L-thyronine [PMID 23397585]; Aflatoxin B2 alpha [PMID 30157460]; CGP 52608 [PMID 28238834]; N(alpha)-methyl-L-tryptophan [PMID 31054353]; S-(1,2-dichlorovinyl)-L-cysteine [PMID 35811015]; Salinomycin [PMID 19682730]; Zinc deficiency [PMID 16979875]; aflatoxin B1 [PMID 30157460]; aristolochic acid A [PMID 33212167]; arsenite(3-) [PMID 23974009]; azoxystrobin [PMID 33512557]; belinostat [PMID 26272509, 27188386]; benzo[a]pyrene [PMID 27901495]; beta-naphthoflavone [PMID 32858204]; butanal [PMID 26079696]; cisplatin [PMID 27392435]; cobalt dichloride [PMID 19376846]; colforsin daropate hydrochloride [PMID 15313392, 15967414]; cortisol [PMID 21267416]; deguelin [PMID 33512557]; dimethylarsinous acid [PMID 23487506]; dioxygen [PMID 26516004]; disodium selenite [PMID 18175754].
ADAM12 is affected by dorsomorphin [PMID 27188386]; doxorubicin [PMID 29803840, 30031762]; endosulfan [PMID 26159488]; entinostat [PMID 26272509, 27188386]; folic acid [PMID 21867686]; lipopolysaccharide [PMID 35811015]; nickel atom [PMID 24768652, 25583101]; nickel sulfate [PMID 22714537]; panobinostat [PMID 26272509, 27188386]; phorbol 13-acetate 12-myristate [PMID 16979875]; picoxystrobin [PMID 33512557]; potassium chromate [PMID 22714537]; progesterone [PMID 17404688, 19406945, 21795739, 23012394]; quercetin [PMID 15309432]; rotenone [PMID 33512557]; sodium arsenite [PMID 29301061, 34032870]; trichostatin A [PMID 24935251, 26272509, 27188386]; triclosan [PMID 30510588]; valproic acid [PMID 19101580, 29154799]; vinclozolin [PMID 36498866].
ADAM12 is in a complex with RORA.